Reaction: diphosphate + AMP + 3,7,24Thca Coenzyme A = 3 H(+) + 3alpha,7alpha,24-trihydroxy-5beta-cholestan-26-oic acid + ATP + CoA
Mass and charge balanced.

The same reaction in each source database:
- BiGG: AMP C10H12N5O7P + H2O H2O + Diphosphate + 3,7,24Thca Coenzyme A = ATP C10H12N5O13P3 + Coenzyme A + H+ + Hydroxide ion HO + 3,7,24THCA

Names: Cholate Coenzyme A Ligase

Source identifiers: BiGG HMR_1756
MetaNetX MNXR158447
